Relations of Homo sapiens KCNT2 in HumanCyc, through Pathway Commons
Pathway Commons derived these pairs by rule from the database's reactions. Any PMIDs belong to those reactions, and may not test the pair.

KCNT2 catalyses a step that follows the step catalysed by SLC24A1.
KCNT2 catalyses a step that precedes the step catalysed by SLC24A1.
KCNT2 controls transport of the chemical potassium(1+).